Transport systems of one family in the Transporter Classification Database (α-Type Channels).

Nonstructural protein NS7b (Orf7b) of 43 aas and 1 TMS.
Example: NS7b (Orf7b) of severe acute respiratory syndrome coronavirus 2
Protein: YP_009725318 - YP_009725318.1 ORF7b - Severe acute respiratory syndrome coronavirus 2 - 1 TMS

Orf7b of 46 aas and 1 TMS
Example: Orf7b of SARS coronavirus LLJ-2004
Protein: AAT52337.1 - 7b - SARS coronavirus LLJ-2004 - 1 TMS

Non-structural protein 7b of 44 aas and 1 TMS.
Example: 7b protein of Bat coronavirus HKU3 (BtCoV) (SARS-like coronavirus HKU3)
Protein: 7b (Q3LZX6) - Non-structural protein 7b - Bat coronavirus HKU3 (BtCoV) (SARS-like coronavirus HKU3) - 1 TMS - Host membrane / Single-pass membrane protein

The entry described above is The SARS-CoV-2 ORF7b Viroporin (ORF7b Viroporin) Family (TC 1.A.127).